# GTF2I
Type: protein
Organism: Homo sapiens
Identifier: P78347
Protein name: General transcription factor II-I

Curated causal relations that act on it:
BTK (Tyrosine-protein kinase BTK) up-regulates the activity of GTF2I by phosphorylation at Tyr398 (QSHVEDLyVEGLPEG), Tyr503 (EAHPNDLyVEGLPEN), Tyr248 (EESEDPDyYQYNIQA).
  Evidence (PMID 11373296; Chlorocebus aethiops): These residues, tyr248, tyr357, and tyr462, were also found to be the major sites for btk-dependent phosphorylation of bap/tfii-i in vivo. Residues tyr357 and tyr462 are contained within the loop regions of adjacent helix-loop-helix-like repeats within bap/tfii-i. Mutation of either tyr248, tyr357, or tyr462 to phenylalanine reduced transcription from a c-fos promoter relative to wild-type bap/tfii-i in transfected cos-7 cells, consistent with the interpretation that phosphorylation at these sites contributes to transcriptional activation.

BTK (Tyrosine-protein kinase BTK) up-regulates GTF2I by phosphorylation.
  Evidence (PMID 9012831; Homo sapiens, B-lymphocyte): We now describe a protein, bap-135, that is associated with btk in b cells and is a substrate for phosphorylation by btk.Taken together, these observations suggest that bap-135 may reside downstream of btk in a signaling pathway originating at the bcr.

ERK1/2 (protein family: MAPK3, MAPK1) up-regulates GTF2I by phosphorylation.
  Evidence (PMID 10648599; Homo sapiens; inferred from 70% family members): Tfii-i can be phosphorylated in vitro by erk and mutation of consensus map kinase substrate sites at serines 627 and 633 impairs the phosphorylation of tfii-i by erk and its activity on the c-fos promoter. These results suggest that erk regulates the activity of tfii-i by direct phosphorylation.

Gbeta (protein family: GNB5, GNB3, GNB1, GNB2, GNB4) up-regulates GTF2I by phosphorylation.
  Evidence (PMID 10648599; Homo sapiens; inferred from 70% family members): Tfii-i can be phosphorylated in vitro by erk and mutation of consensus map kinase substrate sites at serines 627 and 633 impairs the phosphorylation of tfii-i by erk and its activity on the c-fos promoter. These results suggest that erk regulates the activity of tfii-i by direct phosphorylation.

JAK2 (Tyrosine-protein kinase JAK2) up-regulates the activity of GTF2I by phosphorylation at Tyr248 (EESEDPDyYQYNIQA).
  Evidence (PMID 11313464; Mus musculus, NIH-3T3 cell): Jak2 activates tfii-i and regulates its interaction with extracellular signal-regulated kinase the interaction between tfii-i and erk, which is essential for its activity, can be regulated by jak2 through phosphorylation of tfii-i at tyrosine 248

MAPK1 (Mitogen-activated protein kinase 1) up-regulates GTF2I by phosphorylation at Ser668 (INTKALQsPKRPRSP), Ser674 (QSPKRPRsPGSNSKV).
  Evidence (PMID 10648599; Homo sapiens): Tfii-i can be phosphorylated in vitro by erk and mutation of consensus map kinase substrate sites at serines 627 and 633 impairs the phosphorylation of tfii-i by erk and its activity on the c-fos promoter. These results suggest that erk regulates the activity of tfii-i by direct phosphorylation.

MAPK3 (Mitogen-activated protein kinase 3) up-regulates GTF2I by phosphorylation at Ser668 (INTKALQsPKRPRSP), Ser674 (QSPKRPRsPGSNSKV).
  Evidence (PMID 10648599; Homo sapiens): Tfii-i can be phosphorylated in vitro by erk and mutation of consensus map kinase substrate sites at serines 627 and 633 impairs the phosphorylation of tfii-i by erk and its activity on the c-fos promoter. These results suggest that erk regulates the activity of tfii-i by direct phosphorylation.

PRKG1 (cGMP-dependent protein kinase 1) up-regulates GTF2I by phosphorylation at Ser412 (GIPFRRPsTYGIPRL), Ser784 (GVPFRRPsTFGIPRL).
  Evidence (PMID 12082086; Homo sapiens, kidney): G-kinase phosphorylated tfii-i in vitro and in vivo on ser(371) and ser(743) outside of the interaction domain. G-kinase strongly enhanced tfii-i transactivation of a serum-response element-containing promoter in cos7 cells

SRC (Proto-oncogene tyrosine-protein kinase Src) up-regulates the activity of GTF2I by phosphorylation at Tyr652 (KPELVISyLPPGMAS), Tyr248 (EESEDPDyYQYNIQA).
  Evidence (PMID 11934902; Chlorocebus aethiops): C-Src-dependent transcriptional activation of TFII-ITFII-I is a multifunctional transcription factor that is also involved in signal transduction. Here we show that TFII-I undergoes a c-Src-dependent tyrosine phosphorylation on tyrosine residues 248 and 611 and translocates to the nucleus in response to growth factor signaling
  Evidence (PMID 11934902; Chlorocebus aethiops, COS cell): c-Src-dependent transcriptional activation of TFII-ITFII-I is a multifunctional transcription factor that is also involved in signal transduction. Here we show that TFII-I undergoes a c-Src-dependent tyrosine phosphorylation on tyrosine residues 248 and 611 and translocates to the nucleus in response to growth factor signaling

GTF2IRD1 (General transcription factor II-I repeat domain-containing protein 1) down-regulates GTF2I (indirect).
  Evidence (PMID 11438732; Chlorocebus aethiops, COS cell): Here we describe a repressor (MusTRD1/BEN) that appears to specifically regulate the nucleocytoplasmic shuttling of TFII-I. Nuclear exclusion of TFII-I results in a repression of its target reporter gene, and such repression can be alleviated when MusTRD1/BEN is retained in the cytoplasm through targeted mutation.